Coumarate degradation in an organism that the file does not name
Subsystem of OptFlux repository model iMA871, a genome-scale metabolic model of an organism that the file does not name. It holds 1 reaction.

1. Inferred reaction from Karanth 79
   H2O_H2O + Coumarate_C9H7O3 ⇌ 4-hydroxybenzaldehyde_C7H6O2 + Acetate_C2H4O2  (cytoplasm)